CENP-O subcomplex
Mus musculus, CORUM

CENP-O, CENP-P, CENP-Q, and CENP-U form a stable complex that associates with CENP-R.

Functions: cell cycle; kinetochore assembly
Cell line: ES cells
Purification: coimmunoprecipitation
Reference: PMID 24481920

Subunits (4):
- Cenpo (centromere protein O): Centromere protein O
- Cenpp (centromere protein P): Centromere protein P
- Cenpq (centromere protein Q): Centromere protein Q
- Cenpu (centromere protein U): Centromere protein U
